MNXR163222: reaction in the MetaNetX namespace

Reaction: Diglucosyl-1,2 distearoylglycerol (MNXM1092888) + UDP (MNXM1102128) = Monoglucosyl-1,2 distearoylglycerol (MNXM1093384) + UDP-alpha-D-glucose (MNXM1364019)
Not balanced or not checked.
Compounds:
- Diglucosyl-1,2 distearoylglycerol (MNXM1092888; biggM:digludstgl)
- UDP (MNXM1102128; chebi:58223), C9H11N2O12P2, charge -3, SMILES O=C1C=CN([C@@H]2O[C@H](COP(=O)([O-])OP(=O)([O-])[O-])[C@@H](O)[C@H]2O)C(=O)N1
- Monoglucosyl-1,2 distearoylglycerol (MNXM1093384; biggM:mglucsyldstgl)
- UDP-alpha-D-glucose (MNXM1364019; chebi:58885), C15H22N2O17P2, charge -2, SMILES O=C1C=CN([C@@H]2O[C@H](COP(=O)([O-])OP(=O)([O-])O[C@H]3O[C@H](CO)[C@@H](O)[C@H](O)[C@H]3O)[C@@H](O)[C@H]2O)C(=O)N1

The same reaction in each source database:
- BiGG UMGSDS: UDP C9H11N2O12P2 + Diglucosyl-1,2 distearoylglycerol = UDPglucose + Monoglucosyl-1,2 distearoylglycerol
